MAN2B1 (Homo sapiens): relations recorded in Recon X
These relations were computed from reaction records, so a cited paper may support only one of the underlying steps.

MAN2B1 catalyses a step that follows the step catalysed by HEXA [PMID 8910458, 8993162, 10336991, 11707436, 12706724]; HEXB [PMID 8910458, 8993162, 10336991, 11707436, 12706724].
MAN2B1 catalyses a step that precedes the step catalysed by MANBA [PMID 8910458, 9384606].
MAN2B1 controls production of D-mannose [PMID 8910458]; alpha-D-Manp-(1->4)-beta-D-GlcpNAc [PMID 8910458].